Curated chemical-gene interactions, Comparative Toxicogenomics Database
Organism: Mus musculus

The compound results in decreased expression of mRNA:
- Akt2, Alb, Fasn, Hmgcr, Igf1, Pck1, Pcna (PMID 29990518)
- Esr1, Esr2, Nrgn (PMID 17408746)
- Ifng, Tbx21 (PMID 22407903)

The compound results in increased expression of mRNA:
- Afp, Casp3, Hnf4a, Igf1r (PMID 29990518)
- Cxcl2, Gata3, Il5 (PMID 22407903)
- Ccl11 (PMID 26177832)

The compound results in increased expression of protein:
- Slc5a5, Tshb (PMID 17332529)
- Il4 (PMID 22407903)
- Il6 (PMID 23921153)

The compound results in decreased phosphorylation of protein:
- Akt1, Mapk1, Mapk3 (PMID 29990518)

The compound results in decreased expression of protein:
- Igf1 (PMID 29990518)
- Tg (PMID 17332529)

Interactions in context:
- [the compound co-treated with Buthionine Sulfoximine] results in increased expression of CCL11 mRNA (PMID 22407903, 27421576)
- [the compound co-treated with Buthionine Sulfoximine] results in increased expression of CCL2 mRNA (PMID 22407903)
- the compound affects the reaction [Doxorubicin results in increased activity of CKMB protein] (PMID 19577608)
- [the compound co-treated with Buthionine Sulfoximine] results in increased expression of CXCL2 mRNA (PMID 27421576)
- [the compound co-treated with Buthionine Sulfoximine] results in increased expression of GATA3 mRNA (PMID 22407903, 27421576)
- [the compound co-treated with Buthionine Sulfoximine] results in increased activity of GPT protein (PMID 34788025)
- [the compound co-treated with Buthionine Sulfoximine] results in increased expression of GPT protein (PMID 27421576)
- Tranylcypromine inhibits the reaction [[the compound co-treated with Buthionine Sulfoximine] results in increased activity of GPT protein] (PMID 34788025)
- Buthionine Sulfoximine promotes the reaction [the compound results in increased expression of IL4 protein] (PMID 22407903)
- IL4 protein affects the susceptibility to the compound (PMID 22407903)
- [the compound co-treated with Buthionine Sulfoximine] results in increased expression of IL4 protein (PMID 27421576)
- [the compound co-treated with Buthionine Sulfoximine] results in increased expression of IL6 mRNA (PMID 27421576)
- the compound affects the reaction [Doxorubicin results in increased activity of LDHA protein] (PMID 19577608)
- [the compound co-treated with Buthionine Sulfoximine] results in decreased expression of LEF1 protein (PMID 27421576)
- [the compound co-treated with Buthionine Sulfoximine] results in increased expression of MIR101B mRNA (PMID 27421576)
- [the compound co-treated with Buthionine Sulfoximine] results in decreased expression of MIR106B mRNA (PMID 27421576)
- [the compound co-treated with Buthionine Sulfoximine] results in increased expression of MIR127 mRNA (PMID 27421576)
- [the compound co-treated with perchlorate] results in increased expression of MIR133A1 mRNA (PMID 20808432)
- [the compound co-treated with perchlorate] results in increased expression of MIR133B mRNA (PMID 20808432)
- [the compound co-treated with perchlorate] results in increased expression of MIR135B mRNA (PMID 20808432)
- [the compound co-treated with Buthionine Sulfoximine] results in increased expression of MIR136 mRNA (PMID 27421576)
- [the compound co-treated with Buthionine Sulfoximine] results in increased expression of MIR137 mRNA (PMID 27421576)
- [the compound co-treated with Buthionine Sulfoximine] results in decreased expression of MIR138-1 mRNA (PMID 27421576)
- [the compound co-treated with Buthionine Sulfoximine] results in decreased expression of MIR141 mRNA (PMID 27421576)
- [the compound co-treated with perchlorate] results in decreased expression of MIR148A mRNA (PMID 20808432)
- [the compound co-treated with Buthionine Sulfoximine] results in decreased expression of MIR148B mRNA (PMID 27421576)
- [the compound co-treated with Buthionine Sulfoximine] results in increased expression of MIR149 mRNA (PMID 27421576)
- [the compound co-treated with Buthionine Sulfoximine] results in increased expression of MIR151 mRNA (PMID 27421576)
- [the compound co-treated with Buthionine Sulfoximine] results in decreased expression of MIR16-1 mRNA (PMID 27421576)
- [the compound co-treated with Buthionine Sulfoximine] results in increased expression of MIR16-1 mRNA (PMID 27421576)
- [the compound co-treated with Buthionine Sulfoximine] results in decreased expression of MIR182 mRNA (PMID 27421576)
- [the compound co-treated with Buthionine Sulfoximine] results in increased expression of MIR1839 mRNA (PMID 27421576)
- [the compound co-treated with Buthionine Sulfoximine] results in increased expression of MIR184 mRNA (PMID 27421576)
- [the compound co-treated with Buthionine Sulfoximine] results in decreased expression of MIR187 mRNA (PMID 27421576)
- [the compound co-treated with Buthionine Sulfoximine] results in increased expression of MIR187 mRNA (PMID 27421576)
- [the compound co-treated with Buthionine Sulfoximine] results in increased expression of MIR188 mRNA (PMID 27421576)
- [the compound co-treated with Buthionine Sulfoximine] results in decreased expression of MIR1897 mRNA (PMID 27421576)
- [the compound co-treated with Buthionine Sulfoximine] results in increased expression of MIR1903 mRNA (PMID 27421576)
- [the compound co-treated with Buthionine Sulfoximine] results in decreased expression of MIR190A mRNA (PMID 27421576)
- [the compound co-treated with Buthionine Sulfoximine] results in increased expression of MIR1928 mRNA (PMID 27421576)
- [the compound co-treated with Buthionine Sulfoximine] results in decreased expression of MIR1948 mRNA (PMID 27421576)
- [the compound co-treated with perchlorate] results in increased expression of MIR199B mRNA (PMID 20808432)
- [the compound co-treated with Buthionine Sulfoximine] results in increased expression of MIR19A mRNA (PMID 27421576)
- [the compound co-treated with Buthionine Sulfoximine] results in increased expression of MIR200A mRNA (PMID 27421576)
- [the compound co-treated with perchlorate] results in increased expression of MIR206 mRNA (PMID 20808432)
- [the compound co-treated with Buthionine Sulfoximine] results in increased expression of MIR20B mRNA (PMID 27421576)
- [the compound co-treated with Buthionine Sulfoximine] results in increased expression of MIR210 mRNA (PMID 27421576)
- [the compound co-treated with Buthionine Sulfoximine] results in increased expression of MIR211 mRNA (PMID 27421576)
- [the compound co-treated with Buthionine Sulfoximine] results in decreased expression of MIR224 mRNA (PMID 27421576)
- [the compound co-treated with Buthionine Sulfoximine] results in increased expression of MIR292 mRNA (PMID 27421576)
- [the compound co-treated with Buthionine Sulfoximine] results in decreased expression of MIR295 mRNA (PMID 27421576)
- [the compound co-treated with Buthionine Sulfoximine] results in increased expression of MIR295 mRNA (PMID 27421576)
- [the compound co-treated with Buthionine Sulfoximine] results in increased expression of MIR29B-1 mRNA (PMID 27421576)
- [the compound co-treated with Buthionine Sulfoximine] results in increased expression of MIR29C mRNA (PMID 27421576)
- [the compound co-treated with Buthionine Sulfoximine] results in decreased expression of MIR322 mRNA (PMID 27421576)
- [the compound co-treated with Buthionine Sulfoximine] results in increased expression of MIR322 mRNA (PMID 27421576)
- [the compound co-treated with Buthionine Sulfoximine] results in decreased expression of MIR324 mRNA (PMID 27421576)
- [the compound co-treated with Buthionine Sulfoximine] results in increased expression of MIR328 mRNA (PMID 27421576)
- [the compound co-treated with Buthionine Sulfoximine] results in increased expression of MIR337 mRNA (PMID 27421576)
- [the compound co-treated with Buthionine Sulfoximine] results in decreased expression of MIR338 mRNA (PMID 27421576)
- [the compound co-treated with Buthionine Sulfoximine] results in increased expression of MIR339 mRNA (PMID 27421576)
- [the compound co-treated with Buthionine Sulfoximine] results in increased expression of MIR34B mRNA (PMID 27421576)
- [the compound co-treated with Buthionine Sulfoximine] results in increased expression of MIR350 mRNA (PMID 27421576)
- [the compound co-treated with Buthionine Sulfoximine] results in increased expression of MIR361 mRNA (PMID 27421576)
- [the compound co-treated with Buthionine Sulfoximine] results in increased expression of MIR362 mRNA (PMID 27421576)
- [the compound co-treated with Buthionine Sulfoximine] results in decreased expression of MIR375 mRNA (PMID 27421576)
- [the compound co-treated with Buthionine Sulfoximine] results in decreased expression of MIR410 mRNA (PMID 27421576)
- [the compound co-treated with Buthionine Sulfoximine] results in decreased expression of MIR449A mRNA (PMID 27421576)
- [the compound co-treated with Buthionine Sulfoximine] results in increased expression of MIR449A mRNA (PMID 27421576)
- [the compound co-treated with Buthionine Sulfoximine] results in increased expression of MIR450A1 mRNA (PMID 27421576)
- [the compound co-treated with Buthionine Sulfoximine] results in increased expression of MIR455 mRNA (PMID 27421576)
- [the compound co-treated with Buthionine Sulfoximine] results in decreased expression of MIR511 mRNA (PMID 27421576)
- [the compound co-treated with Buthionine Sulfoximine] results in increased expression of MIR669N mRNA (PMID 27421576)
- [the compound co-treated with Buthionine Sulfoximine] results in decreased expression of MIR671 mRNA (PMID 27421576)
- [the compound co-treated with Buthionine Sulfoximine] results in increased expression of MIR672 mRNA (PMID 27421576)
- [the compound co-treated with Buthionine Sulfoximine] results in decreased expression of MIR674 mRNA (PMID 27421576)
- [the compound co-treated with Buthionine Sulfoximine] results in increased expression of MIR674 mRNA (PMID 27421576)
- [the compound co-treated with Buthionine Sulfoximine] results in increased expression of MIR706 mRNA (PMID 27421576)
- [the compound co-treated with Buthionine Sulfoximine] results in increased expression of MIR741 mRNA (PMID 27421576)
- [the compound co-treated with Buthionine Sulfoximine] results in increased expression of MIR744 mRNA (PMID 27421576)
- [the compound co-treated with Buthionine Sulfoximine] results in increased expression of MIR872 mRNA (PMID 27421576)
- [the compound co-treated with Buthionine Sulfoximine] results in increased expression of MIR881 mRNA (PMID 27421576)
- [the compound co-treated with Buthionine Sulfoximine] results in decreased expression of MIR99A mRNA (PMID 27421576)
- [Cadmium co-treated with the compound] results in decreased expression of NRGN mRNA (PMID 17408746)
- [Cadmium co-treated with the compound] results in decreased expression of PGR mRNA (PMID 17408746)
- [the compound co-treated with Buthionine Sulfoximine] results in decreased expression of SOX4 mRNA (PMID 27421576)
- [the compound co-treated with Buthionine Sulfoximine] results in decreased expression of SOX4 protein (PMID 27421576)
- the compound affects the reaction [Doxorubicin results in increased activity of TNNI3 protein] (PMID 19577608)

Effects on cell and tissue processes:
- [the compound co-treated with Buthionine Sulfoximine] results in increased alkaline phosphatase activity, in Serum (PMID 34788025)
- [the compound co-treated with Buthionine Sulfoximine] results in increased chemokine (C-C motif) ligand 11 production, in Liver (PMID 22407903)
- the compound results in decreased cholesterol biosynthetic process, in Fetus (PMID 29990518)
- the compound results in decreased gluconeogenesis, in Fetus (PMID 29990518)
- [the compound co-treated with Buthionine Sulfoximine] results in decreased glutathione biosynthetic process, in Liver (PMID 27421576)
- [the compound co-treated with Buthionine Sulfoximine] results in increased L-aspartate:2-oxoglutarate aminotransferase activity, in Serum (PMID 34788025)
- Tranylcypromine inhibits the reaction [[the compound co-treated with Buthionine Sulfoximine] results in increased L-aspartate:2-oxoglutarate aminotransferase activity], in Serum (PMID 34788025)
- the compound affects negative regulation of T-helper 1 cell cytokine production, in Liver (PMID 22407903)
- the compound affects negative regulation of type II interferon production, in Liver (PMID 22407903)
- the compound affects positive regulation of chemokine (C-X-C motif) ligand 2 production, in Liver (PMID 22407903)
- the compound affects positive regulation of cytokine production involved in immune response, in Liver (PMID 22407903)
- Buthionine Sulfoximine promotes the reaction [the compound affects positive regulation of interleukin-4 production], in Liver (PMID 22407903)
- the compound affects positive regulation of interleukin-4 production, in Liver (PMID 22407903)
- the compound affects positive regulation of interleukin-5 production, in Liver (PMID 22407903)
- [the compound co-treated with Buthionine Sulfoximine] affects positive regulation of monocyte chemotactic protein-1 production, in Liver (PMID 22407903)
- Buthionine Sulfoximine promotes the reaction [the compound affects positive regulation of T-helper 2 cell cytokine production], in Liver (PMID 22407903)
- the compound affects positive regulation of T-helper 2 cell cytokine production, in Liver (PMID 22407903)
- the compound results in decreased triglyceride biosynthetic process, in Fetus (PMID 29990518)

Compound: Methimazole (MeSH D008713)
